Organism: Mus musculus
Source: CORUM
Purification: fluorescence microscopy;  electron microscopy
Reference: PMID 11950880

Subunits (5):
- Rpa3 (replication protein A3): Replication protein A 14 kDa subunit
- Rpa1 (replication protein A1): Replication protein A 70 kDa DNA-binding subunit 
- Rpa2 (replication protein A2): Replication protein A 32 kDa subunit
- Msh4 (mutS homolog 4): MutS protein homolog 4 
- Blm (Bloom syndrome, RecQ like helicase): Bloom syndrome protein homolog 

Complex: RPA-MSH4-BLM complex
RPA stimulates helicase activity of BLM.
Functions: M phase; mitotic nuclear division; chromosome organization; nucleus
